hemoglobin subunit beta
KEGG ortholog K13823
Symbol: HBB

## Pathways
  African trypanosomiasis (map05143)
  Malaria (map05144)

## Diseases
  Thalassemia (H00228)
  Sickle cell disease (H00229)
  Methemoglobinemia (H00235)
  Congenital polycythemia (H00236)
  Malaria (H00361)
  Heinz body anemia (H02868)

## Functional classification
  KEGG Orthology (KO) > Brite Hierarchies > Protein families: genetic information processing > Membrane trafficking
  Membrane trafficking > Autophagy > Chaperone mediated autophagy (CMA) > Selective cargos

## Genes in model organisms
  Homo sapiens (human): HBB
  Mus musculus (house mouse): Hbb-bs, Hbb-bt, Hbb-b1, Hbb-b2, Hbb-bh2
  Rattus norvegicus (rat): Hbbl1, Hbb-b1, Hbb-bs, Hbb-bt
  Danio rerio (zebrafish): hbbe2, hbbe1.3, hbbe1.2, hbbe1.1

## References
  Lawn RM et al. The nucleotide sequence of the human beta-globin gene. Cell 21:647-51 (1980) PMID:6254664
  Kidd RD et al. The role of beta chains in the control of the hemoglobin oxygen binding function: chimeric human/mouse proteins, structure, and function. Biochemistry 40:15669-75 (2001) doi:10.1021/bi011329f
